Drug: Pantothenic acid (BAN)
KEGG drug D07413

## Properties
* Formula: C9H17NO5
* Exact mass: 219.1107
* Mol weight: 219.23

## Efficacy
* Supplement (pantothenic acid)

## Classification
* Risk category of Japanese OTC drugs > Third-class OTC drugs > Inorganic and organic chemicals > Pantothenic acid

## Comment
* Vitamin B5
* Same as: C00864

## Cross-references
* CAS: 79-83-4
* PubChem: 96024426
* PDB-CCD: PAU[PDBj]
* LigandBox: D07413
* NIKKAJI: J4.242K
